PSG7 (Homo sapiens): relations recorded in Comparative Toxicogenomics Database

PSG7 is affected by 2,3,7,8-tetrachlorodibenzodioxine [PMID 14761676]; 3,3',5-triiodo-L-thyronine [PMID 14761676]; 8-Br-cAMP [PMID 20147733]; Lactic Acid [PMID 30851411]; aflatoxin B1 [PMID 27153756]; benzo[a]pyrene [PMID 27901495]; benzo[a]pyrene diol epoxide I [PMID 20382639]; chromium atom [PMID 21437242]; crocidolite asbestos [PMID 25351596]; lucanthone [PMID 21148553]; methylarsonous acid [PMID 23487506]; polychlorobiphenyl [PMID 14761676]; potassium chromate [PMID 22714537]; silicon dioxide [PMID 25351596].